Micronutrients in one-carbon (1C) metabolism and DNA methylation
The Impact of Natural Dietary Compounds and Food-Borne Mycotoxins on DNA Methylation and Cancer. Terisha Ghazi, et al. Cells. 2020 Sep;9(9):2004. PMC7565866, F3

The role of micronutrients in one-carbon (1C) metabolism and DNA methylation. Methionine, the precursor of SAM, is obtained from the diet or through the re-methylation of homocysteine (Hcy). Hcy re-methylation can occur via two pathways: (1) Folate, in the form of tetrahydrofolate (THF), is converted to 5,10-methyltetrahydrofolate (5,10-mTHF) and subsequently to 5-mTHF, which acts as a methyl donor for Hcy re-methylation. The reactions are catalyzed by serine hydroxymethyl transferase (SHMT), methylene tetrahydrofolate reductase (MTHFR), methionine synthase (MS), and their respective cofactors (vitamins B6, B2, and B12); (2) betaine homocysteine methyl transferase (BHMT) catalyzes the re-methylation of Hcy by using betaine (dietary or via choline oxidation) as a methyl donor resulting in methionine and dimethylglycine (DMG). Methionine (endogenous or dietary) is converted to SAM via methionine adenosyltransferase (MAT). The transfer of the methyl group from SAM to DNA results in SAH and Hcy. Hcy also bifurcates to the transsulfuration pathway.

Possible Homo sapiens genes, matched automatically to the figure's text: BHMT, HLA-DRB1, MTHFR, AHCY
Possible Mus musculus genes, matched automatically to the figure's text: Bhmt, Mthfr, Ahcy
